A lipid-related gene of Caenorhabditis elegans (LIPID MAPS Proteome Database).

GO function: transferase activity, transferring hexosyl groups (IEA)
GO component: integral component of membrane (IEA)
Domains: Alg10

This is algn-10, Protein TAG-179 (Caenorhabditis elegans).